Abcg2 mouse PMID:32100368
GO-CAM causal activity model. Organism: Mus musculus.

Steps, upstream to downstream:
1. activity of Abcg2 [PMID 32100368]
   is causally upstream of or within step 2 (cardiac muscle tissue regeneration) [PMID 32100368]
2. cardiac muscle tissue regeneration
   occurs in: cardiac muscle cell [PMID 32100368]

Gene products: Abcg2